Curated chemical-gene interactions, Comparative Toxicogenomics Database (part 1 of 18)
Organism: Rattus norvegicus

The compound results in decreased expression of mRNA:
- 9530082P21Rikl, A1bg, A1bgl1, A1cf, Aadac, Aadat, Aamdc, Abat, Abca2, Abca3, Abca6, Abca8a, Abcb4, Abcb7, Abcc6, Abcd1, Abcd2, Abcd3, Abcd4, Abcg2, Abcg3, Abcg3l1, Abcg3l2, Abcg3l3, Abcg5, Abcg8, Abhd1, Abhd12, Abhd14a, Abhd14b, Abhd15, Abhd18, Abhd2, Abhd6, Abi3, Abi3bp, Acaa1a, Acad10, Acad11, Acad8, Acad9, Acadl, Acads, Acat1, Acat2, Acat2l1, Acat2-ps2, Acbd4, Acbd5, Acmsd, Aco1, Acot12, Acot13, Acox3, Acsf2, Acsf3, Acsl5, Acsm1, Acsm2, Acsm5, Acss2, Acss3, Acy1, Acy3, Mapda, Adam15, Adam28, Adamts10, Adamts7, Adamtsl4, Adap2, Adcy10, Adcy6, Adcy9, Adgra3, Adgrl1, Adgrv1, Adh4, Adh6, Adh7, Adhfe1, Adi1, Adipoq, Adra1b, Adss1, Adtrp, Afg1l, Afp, Aga, Agbl5, Agfg2, Agl, Agmat, Auh, Ago1, Ago4, Agpat3, Agxt, Agxt2, Ahr, Ahsg, Aifm1, Aifm2, Ak3, Ak7, Akap1, Akap5, Akap6, Akr1b7, Akr1b8-ps1, Akr1c2, Akr1e2, Akr7a2, Alad, Alas1, Alcam, Aldh1b1, Aldh1l1, Aldh1l2, Aldh4a1, Aldh5a1, Aldh6a1, Aldh7a1, Aldh8a1, Aldh9a1, Alg6, Alkbh2, Alkbh7, Alms1, Als2, Amacr, Ambp, Amdhd1, Amigo2, Amot, Amt, Amy1, Amz2, Anapc11, Ang, Ang2, Angptl2, Angptl3, Angptl4, Ankrd16, Ankrd46, Anks4b, Ano10, Ano7, Anp32a, Anpep (PMID 31150632)
- Antkmt, Anxa6, Ap1s2, Apba1, Apba2, Apc2, Apcdd1, Apmap, Apoa2, Apobec1, Apoc2, Apoc4, Apoe, Apof, Apoh, Apol3l1, Apol7b-ps1, Apom, Apon, Apool, Aqp11, Aqp9, Arb2a, Arhgap19, Arhgap24, Arhgap25, Arhgap29, Arhgap35, Arhgap8, Arhgap9, Arhgef19, Arhgef26, Arhgef3, Arhgef37, Arhgef40, Arl15, Armc9, Arnt2, Arpin, Arrb2, Arrdc2, Arrdc3, Arsa, Ascl1, Asgr1, Asgr2, Aspdh, Asph, Atg10, Atg2b, Atg4c, Atg9a, Atoh8, Atosa, Atp11c, Atp23, Atp2b2, Atp2c1, Atp5f1a, Atp5f1c, Atp5mc2l2, Atp5me, Atp5mk, Atp7b, Atp8b5, Atraid, Atrn, Atxn7l1, Avpr1a, Axin2, Axl, Azgp1, B3galt1, B3galt4, B4galnt1, B4gat1, Baat, Bahcc1, Bank1, Baz1b, Bbs9, Bcar1, Bcar3, Bche, Bckdha, Bckdhb, Bcl6b, Bcl9l, Bco1, Bco2, Bdh1, Bdh2, Bhlhe41, Bhmt, Bhmt2, Bhmt-ps1, Blm, Bloc1s1, Bltp2, Blvra, Bmerb1, Bmf, Bmp6, Bmyc, Bola1, Bphl, Bpnt1, Brca1, Brd10, Bri3, Bscl2, Bsg, Bst2, Btbd2, Btbd6, Btd, Btrc, C10h17orf75, C10h5orf15, C13h1orf115, C15h14orf93, C17h6orf52, Clmb, C1qtnf5, C1r, C1rl, C1s, C1s-ps1, C2cd2, C3, C4a, C4b, C4bpa, C4bpb, C5, C5ar2, C5h1orf210, C5l1, C6, C8a, C8b, C8g, C8h11orf65, C8h11orf71, Ca14, Ca5a, Cabp2, Cacna1d, Cadm3, Cadm4 (PMID 31150632)
- Cadps, Calcoco1, Calcrl, Calhm6, Calm3, Camk1, Camk1d, Cap2, Cars2, Casd1, Casp6, Catip, Cbln3, Cbr4, Cbs, Cbx2, Cbx3, Cbx4, Cbx8, Cc2d2a, Ccdc126, Ccdc141, Ccdc146, Ccdc159, Ccdc167, Ccdc28b, Ccdc3, Ccdc38, Ccdc85c, Ccl9, Ccnd3, Ccng2, Ccs, Cd180, Cd19, Cd1d1, Cd22, Cd247, Cd300c2l1, Cd320, Cd36, Cd36l1, Cd47, Cd59b, Cd6, Cd7, Cd79a, Cd79b, Cd81, Cd8a, Cd99l2, Cdc14b, Cdc20, Cdc26, Cdc42ep3, Cdin1, Cdip1, Cdk1, Cdk19, Cdk2, Cdk5, Cdk5rap2, Cdkl4, Cdkn1c, Cdkn3, Ceacam4, Cebpa, Cenpm, Cenps, Cep15, Cep250, Cep89, Ces1a, Ces1d, Ces2a, Ces2g, Ces2i, Ces2j, Ces4a, Cetn2, Cfap126, Cfap410, Cfap77, Cfap95, Cfb, Cfh, Cfhr1, Cfhr2, Cfhr4, Cfi, Cfp, Cgn, Cgnl1, Chac2, Chchd7, Chd1l, Chd2, Chd3, Chd9, Chek1, Chfr, Chic1, Chn2, Chpt1, Chrne, Chst14, Chst7, Chst9, Ciart, Cideb, Ckb, Clcn2, Clcn4, Clcn6, Cldn1, Cldn3, Clmn, Clybl, Cmtm3, Cmtm8, Cmya5, Cndp1, Cnnm2, Cnnm3, Cnp, Cnpy2, Cnr2, Coasy, Cobl, Cobll1, Col18a1, Commd1, Copg2, Copz2, Coq10a, mt-Co3, Cox6b1, Cox6c, Cpa1, Cpa2, Cpap, Cpb2, Cped1, Cplx2, Cpn1, Cpn2, Cpped1, Cpq, Cps1, Cpt1a (PMID 31150632)
- Crat, Creg1, Crip2, Crip2l2, Crot, Crp, Cry2, Crybg1, Cryz, Csk, Csrp2, Ctdsp1, Ctdsp1-ps1, Ctdsp2, Ctdspl, Ctf1, Cth, Ctsa, Ctsc, Ctsh, Ctso, Cttnbp2, Cul4a, Cutal, Cux2, Cxcl11, Cxcl12, Cxcl14, Cxxc5, Cyb561a3, Cyb5a, Cyb5b, Cyb5rl, Cyp17a1, Cyp1a1, Cyp26a1, Cyp27a1, Cyp2a1, Cyp2b12, Cyp2b3, Cyp2c12, Cyp2c6, Cyp2c7, Cyp2d2, Cyp2f4, Cyp2r1, Cyp2t1, Cyp39a1, Cyp3a9, Cyp4a1, Cyp4f1, Cyp4f39, Cyp4f4, Cyp51, Cyp51a1-ps1, Cyp8b1, Cyth4, Cytip, D2hgdh, Daam1, Dab1, Dab2ip, Dars2, Dbil5, Dbp, Dcaf11, Dcxr, Ddb2, Ddc, Ddhd1, Ddo, Ddt, Ddx60, Decr1, Dennd1c, Dennd2b, Dennd6b, Depdc5, Depp1, Deptor, Dera, Dffb, Dgat2, Dgka, Dglucy, Dguok, Dhcr7, Dhfr, Dhfr-ps1, Dhrs1, Dhrs11, Dhrs3, Dhrs4, Dhtkd1, Dhx58, Dio1, Dis3l2, Disp1, Dlg3, Dll4, Dmac2l, Dmgdh, Dmpk, Dmtn, Dnai4, Dnajc12, Dnajc19, Dnase1l1, Dnase1l3, Dnase2, Dnm1, Dock2, Dolk, Dpf3, Dpp4, Dpp8, Dpt, Dpy19l1, Dpy19l3, Dpyd, Dram2, Dtd2, Dtx3l, Dusp15, Dusp28, Dut, Dynlt3, Dyrk1b, Ebp, Echdc2, Echdc3, Echs1, Eci2, Edar, Edf1, Edil3, Egf, Ehhadh, Ei24, Eif4e3, Eif4ebp2, Elapor1, Elmo1, Elmod3, Elovl2, Elovl5, Emcn, Eme1, Emid1, Enox1 (PMID 31150632)
- Enpep, Enpp1, Enpp2, Enpp3, Enpp5, Entpd4, Entpd8, Epb41l4b, Epb41l5, Epha4, Ephb6, Ephx2, Epsti1, Erbb3, Erg28, Ergic3, Ermp1, Esd, Esr1, Esrrg, Etfa, Etfb, Etfdh, Etfrf1, Eva1a, Evc, Evi5, Evi5l, Exoc4, Exph5, Extl1, Extl2, F10, F11, F12, F13b, F2, F5, F7, Fabp12, Fabp2, Fads2, Fads6, Fah, Fahd1, Fahd2a, Fam117a, Fam120c, Fam13a, Fam149a, Fam149b1, Fam151b, Fam167a, Fam20c, Mims2, Fam221a, Fam241b, Fam50a, Fam78a, Fancg, Fanci, Fbp1, Fbxl21, Fbxl7, Fbxo3, Fbxo44, Fcgr3a, Fchsd2, Fcmr, Fcna, Fdft1, Fdps, Fdxr, Fech, Fer, Ferry3, Fetub, Fez1, Fez2, Fgd2, Fgf1, Fgfr2, Fggy, Fh, Fig4, Fign, Fignl2, Fitm2, Fmo4, Fmo5, Fn3k, Fn3krp, Fndc5, Foxn3, Foxo4, Ftcd, Fuca1, Fuca2, Fundc1, Fuom, Furin, Fxyd1, Fyco1, Fzd4, Fzd8, Gab1, Gabrr2, Galk2, Galm, Galns, Galnt11, Gamt, Ganab, Ganc, Garnl3, Gas2, Gatb, Gatd3a, Gba1, Gbp6, Gcat, Gcdh, Gchfr, Gckr, Gcnt2, Gcsh, Gdnf, Gen1, Gfm2, Gfra3, Ghr, Gimap1, Gimap7, Gjc3, Glb1, Gls2, Glt1d1, Gltpd2, Glul, Glyat, Glyatl1, Glyatl2, Glyctk, Gm2a, Gnb5, Gne, Gng7, Gns, Golm1, Golt1a (PMID 31150632)
- Gpam, Gpr137, Gpr146, Gpr155, Gpr68, Gprc5c, Gpsm2, Gpt2, Grap, Grb14, Grb7, Greb1l, Grhpr, Grlf1-ps1, Gsap, Gsdmd, Gsta1, Gsta4, Gsta5, Gsta6, Gstk1, Gstp3, Gstt1, Gstt3, Gstz1, Gtf2i, Gucd1, Gucy1a1, Gucy1b2, Gusb, Gzma, Gzmm, H2az2l3, H2-q7-ps1, H3f3c, Habp2, Hacd2, Hacl1, Hadh, Hao1, Hdac11, Hdac5, Hdac8, Hdac9, Hdc, Hddc3, Hdhd3, Hebp1, Hes6, Hexa, Hexb, Hexim1, Hgd, Hgfac, Hgsnat, Hhipl1, Hint3, Hist1h2bq, Hjv, Hlf, Hmcn1, Hmgcs1, Hmgcs2, Hnf4g, Hnrnpm, Hoga1, Homer1, Homez, Hpgds, Hpn, Hps4, Hrg, Hsbp1, Hsd11b2, Hsd17b11, Hsd17b13, Hsd17b2, Hsd17b4, Hsd17b6, Hsd17b7, Hsdl2, Htra4, Hyal1, Hyi, Hykk, Iah1, Icoslg, Id4, Idh1, Idh2, Idi1, Idnk, Ido2, Idua, Ifi27, Ifi35, Ifi44l, Ifi47, Ifit1, Ifitm3, Ifitm3-ps2, Ift122, Ift140, Ift172, Ift27, Ift46, Ift70b, Iftap, Igf1, Igf2bp3, Igfbp4, Igha, Ighg1, Igsf5, Igsf9, Igtp, Ihh, Il18bp, Il21r, Il2rb, Il33, Immp2l, Impa2, Incenp, Inhca, Inpp4b, Ip6k2, Drc9, Iqgap2, Irag1, Irf9, Irgm, Irs3, Irx1, Isg15, Islr, Isoc1, Isoc2b, Itih1, Itih2, Itih4, Itm2b, Itpka, Itpkb, Ivd, Iyd, Izumo4, Jade1, Jchain, Jph4 (PMID 31150632)
- Jup, Kank1, Kank2, Kansl1l, Kcna2, Kcnab2, Kcnk3, Kcnk5, Kcnma1, Kcnn2, Kcnn3, Kdr, Khnyn, Kiaa0825, Kiaa1671, Kif16b, Kif20a, Kifc2, Klb, Klc4, Klf12, Klf15, Klhl18, Klkb1, Klrg1, Klrk1, Kmo, Kptn, Krt10, Krt23, Ky, Kyat3, Kynu, L3hypdh, Lag3, Lage3, Lama3, Lamtor2, Lap3, Laptm4b, Large1, Lars2, Lat2, Layn, Lcat, Lck, Lclat1, Lcn12, Ldah, Lect2, Leng1, Leprot, Lhpp, Lhx6, Lias, Lifr, Lilrb3, Lima1, Limd2, Lims2, Lin7a, Lingo4, Lipa, Lipo1, Lix1l, Lmf1, Lmo7, Lpar2, Lpar6, Lpgat1, Lpp, Lrat, Lrba, Lrmda, Lrp1, Lrp11, Lrp2, Lrp4, Lrp5, Lrpap1, Lrrc20, Lrrc28, Lrrc29, Lrrc45, Lrrc46, Lrrc56, Lrrc8b, Lrrk1, Lrsam1, Ly6e, Ly86, Lypla1, Lyplal1, Lzts1, Lzts3, Macrod1, Mad1l1, Maf, Mafb, Maged2, Magix, Man1a1, Man2a1, Man2b1, Man2b2, Map3k1, Map3k13, Map3k15, Map3k21, Map3k4, Map4k1, Marchf2, Masp2, Mast3, Mat1a, Mavs, Mbd4, Mbd5, Mbl2, Mblac2, Mbnl3, Mcc, Mccc1, Mccc2, Mcee, Mcf2l, Mcm6, Mcoln1, Mcpt1, Mdh1, Mdp1, Me3, Med12l, Med4, Megf11, Mest, Mettl15, Mettl23, Mettl8, Slc68a1, Slc33a2, MFSD4B1, Mfsd4b2, Mfsd4b3, Mfsd6, Mgat1, Mgll, Mgst1, Mgst2, Mgst3 (PMID 31150632)
- Mipep, Mki67, Mknk2, Mlxipl, Mmab, Mmd2, Mmp15, Mmp16, Mmp19, Mmut, Mob3b, Mocs2, Morn1, Mospd3, Mov10, Mpc1, Mpc2, Mpdz, Mpeg1, Mpo, Mpp1, Mppe1, Mpped1, Mpst, Mpv17l, Mrpl11, Mrpl14, Mrpl2, Mrps21, Mrps24, Ms4a1, Msh2, Msh3, Msrb2, Mtarc1, Mtarc2, Mtch2, Mterf2, Mtfmt, Mtfr1l, Mthfs, Mtmr7, Mtss1, Mttp, Mturn, Mug2, Mutyh, Mvd, Mvk, Mx1, Mx2, Mxd4, Myh14, Mylk, Myo18a, Myo1d, Myo7a, Myo7b, Myorg, N4bp2, Naa60, Naaladl2, Nadk, Nadk2, Naga, Nagpa, Nags, Narf, Nav3, Ncald, Nckap1l, Nckap5, Ncoa2, mt-Nd4, mt-Nd4l, Ndn, Ndrg2, Ndst1, Ndst2, Ndufa2, Ndufa8, Ndufa9, Ndufaf8, Ndufb1, Ndufb10, Ndufb4, Ndufc1, Ndufs1, Ndufs5, Ndufs5-ps1, Ndufs7, Ndufv3-ps1, Nectin1, Nectin2, Nedd9, Negr1, Neil1, Nek3, Nelfcd, Net1, Neu2, Neurl2, Nfatc4, Nfe2, Nfib, Nfix, Ngef, Nhlrc3, Nicn1, Ninj2, Nipsnap1, Nipsnap3b, Nit2, Nkg7, Nlrp12, Nlrx1, Nme3, Nme7, Nmnat3, Nmral1, Nnt, Notch3, Notum, Npc1, Npc2, Npr3, Nqo2, Nr0b2, Nr1d1, Nr1i2, Nr2f2, Nr3c1, Nr3c2, Nr5a2, Nsdhl, Nsg1, Nt5e, Nt5m, Ntf3, Ntng1, Ntpcr, Ntrk1, Nubpl, Nudt12, Nudt13, Nudt14, Nudt16, Nudt16l1, Nudt22, Nudt6 (PMID 31150632)
- Nxpe1, Nxpe4, Oaf, Oard1, Oas1a, Oas1b, Oas1i, Oas2, Oas3, Oasl, Oasl2, Oat, Oaz1-ps1, Oaz2, Ogdhl, Ogfod3, Ogt, Olr35, Oma1, Onecut2, Osbpl11, Osbpl1a, Osbpl7, Osgepl1, Otogl, Oxsm, P2rx7, P2ry1, P2ry2, P2ry4, P2ry6, Pag1, Pank1, Paqr7, Paqr9, Pard3b, Park7, Parp14, Parp9, Pbld1, Pbld2, Pbx1, Pbx2, Pbxip1, Pcbd1, Pcbd2, Pcbp4, Pcdh7, Pcdhac2, Pced1b, Pck1, Pclo, Pcmtd1, Pcmtd2, Pcnx1, Pctp, Pcyox1, Pcyt2, Pdcd4, Pde3b, Pde4c, Pde4d, Pde8a, Pde8b, Pdk2, Pdp2, Pdpr, Pdxk, Pdxkl1, Pdzk1, Pdzph1, Pdzrn3, Pebp1, Pebp1-ps1, Pecr, Pemt, Pepd, Per2, Per3, Pex1, Pex10, Pex12, Pex19, Pex5, Pex6, Pgap2, Pgd, Pgls, Pgm1, Pgpep1, Pgrmc2, Pheta1, Phf11, Phf11b, Phf7, Phka1, Phkb, Phldb2, Phykpl, Pianp, Pid1, Pigh, Pigk, Pign, Pigr, Pigt, Pik3ap1, Pik3c2g, Pik3cd, Pik3r4, Pilrb-ps7, Pink1, Pip4k2b, Pipox, Pitpnm1, Pkd1l2, Pkp3, Pla1a, Plaat3, Plbd1, Plbd2, Plcb1, Plcg1, Plcg2, Pld6, Plekhb1, Plekhd1, Plekhg5, Plekhh2, Plgrkt, Plin1, Plpp6, Plppr1, Pls1, Plxna2, Plxnb2, Plxnd1, Pm20d1, Pml, Pms1, Pnkd, Pnpla3, Pofut1, Pola1, Poldip2, Pole, Polg2, Poli, Polr3gl, Pomgnt2 (PMID 31150632)
- Pomt2, Pon2, Popdc2, Porcn, Ppa2, Ppara, Ppargc1a, Ppcdc, Ppfia2, Ppfibp2, Ppip5k2, Ppm1k, Ppp1r15b, Ppp1r16a, Ppp1r21, Ppp1r35, Ppp1r3b, Ppp1r3g, Ppp2r5a, Ppp3cb, Ppp6r2, Ppt1, Ppt2, Pradc1, Prdm6, Prdm9, Prdx3, Prelid2, Prex1, Prex2, Prf1, Prickle4, Primpol, Prkab1, Prkaca, Prkca, Prkcb, Prkd3, Prkdc, Prkra, Prlr, Prodh2, Prom1, Proser2, Proz, Prr12, Prrg2, Prss21, Prss23, Prss32, Prune2, Prxl2b, Psd3, Psenen, Pskh1, Psmb10, Psmb8, Psmb9, Psme1, Psme1-ps1, Psme2, Psmg1, Ptger3, Ptgr2, Ptgr3, Ptgs1, Pth1r, Ptms, Ptpdc1, Ptprd, Ptprf, Ptprh, Ptprn, Pttg1, Pxmp2, Pxylp1, Pycard, Pycr3, Pzp2, Qdpr, Qprt, Qsox1, R3hdm2, R3hdm4, Rab11b, Rab11fip4, Rab29, Rab38, Rab3a, Rab3il1, Rab5b, Rac2, Rad51d, Rapgef4, Rarb, Rarres2, Rasa4, Rasal3, Rasd2, Rasgrp2, Rasl10b, Rassf7, Rbfa, Rbks, Rbl2, Rbm47, Rbm48, Rcbtb1, Rcbtb2, Rdh10, Rdh11, Rdx, Reep6, Reg4, Reps2, Retnlg, Retreg2, Retreg3, Rev1, Rfc1, Rfc2, Rfesd, Rfx6, Rfx7, Rfxank, RGD1309362, RGD1559600, RGD1562699, Rgma, Rgn, Rgs10, Rgs16, Rgs3, Rhbdl3, Rhobtb1, Rhobtb2, Rida, Rig1, Rilp, Rin2, Rmdn1, Rmdn2, Rmnd1, Rnase11, Rnase4, Rnaseh2a, Rnaseh2c, Rnasek, Rnd2, Rnf125 (PMID 31150632)
- Rnf128, Rnf13, Rnf130, Rnf135, Rnf14, Rnf141, Rnf152, Rnf170, Rnf186, Rnf213, Rnf214, Rnf43, Rnf5, Rnls, Rogdi, Romo1, Ror2, Rorc, Rpa1, Rpa3, Rragd, Rsrc1-ps3, RT1-DMb, RT1-M2, RT1-M3-1, RT1-N2, RT1-N3, RT1-S3, RT1-T24-3, Rtl8a, Rtp3, Rtp4, Rup2, Rxra, Rxrg, S1pr1, Sall1, Samd9l, Sapcd1, Sardh, Sat2, Satb1, Sbk1, Sc5d, Scamp5, Scap, Scarb1, Sccpdh, Scin, Scly, Scml4, Scp2, Scp2-ps1, Scpep1, Scrn2, Scube3, Sdf4, Sdha, Sdhd, Sdr42e1, Sebox, Sec14l2, Sec14l4, Sec23a, Sectm1b, Selenbp1, Selenoo, Selenop, Sema4a, Senp7, Serhl2, Serpina3c, Serpina4, Serpina6, Serpina7, Serpinb9b, Serpinc1, Serpind1, Serpinf1, Serpinf2, Sesn1, Sfi1, Sfxn2, Sfxn5, Sh3bgrl, Sh3bp5, Mnmip1, Sh3gl3, Sh3glb2, Sh3kbp1, Sh3yl1, Shank2, Shf, Shisa3, Shisa5, Shmt1, Shpk, Shroom3, Siae, Sidt2, Sigirr, Siglec1, Siglecf, Sirt3, Sirt4, Sit1, Skida1, Slc10a1, Slc10a5, Slc12a7, Slc13a2, Slc16a10, Slc16a12, Slc16a2, Slc16a4, Slc16a7, Slc17a2, Slc17a4, Slc17a5, Slc17a8, Slc19a2, Slc22a1, Slc22a17, Slc22a18, Slc22a23, Slc22a3, Slc22a5, Slc22a7-ps1, Slc23a1, Slc25a1, Slc25a10, Slc25a12, Slc25a13, Slc25a15, Slc25a23, Slc25a40, Slc25a42, Slc25a45, Slc25a48, Slc25a51, Slc27a2, Slc28a2, Slc29a1, Slc29a3, Slc2a12, Slc2a9, Slc30a10, Slc31a1, Slc35a3, Slc35e2b (PMID 31150632)
- Slc36a1, Slc37a2, Slc37a3, Slc37a4, Slc38a4, Slc39a11, Slc39a5, Slc39a8, Slc40a1, Slc43a1, Slc43a2, Slc44a1, Slc44a4, Slc45a3, Slc46a3, Slc4a1, Slc4a4, Slc6a1, Slc6a12, Slc6a13, Slc9a6, Slc9a9, Slco1a1, Slco2a1, Slco2b1, Slco3a1, Slfn5, Smarca2, Smim1, Smim19, Smim22, Smim24, Smim8, Smlr1, Smoc1, Smpd3, Snai2, Snai3, Sned1, Snrk, Snrnp25, Snx17, Snx21, Snx25, Snx30, Snx32, Snx33, Sorbs3, Sord, Sox18, Sox5, Sox6, Spata13, Spata24, Spg11, Spg21, Sphkap, Spidr, Spint2, Spmip6, Sppl2a, Spr-ps1, Spsb4, Sptbn2, Sptssa, Srbd1, Srd5a1, Srr, Ssbp3, St3gal3, St3gal6, St6galnac6, St8sia3, Stab2, Stard10, Stard4, Stard5, Stat1, Stat2, Steap3, Stim1, Stk16, Stk38l, Stmn1, Stn1, Stx17, Stx2, Stx7, Stxbp4, Sucla2, Suclg1, Suclg2, Sugct, Sulf2, Sult1a1, Sult1c2al1, Sult2a1, Sult2a2, Sult2a6, Sumf1, Sumf2, Suox, Susd1, Susd4, Svip, Syde2, Syn2, Syne4, Syngr1, Synj2, Syt12, Syt3, Sytl3, Taco1, Tafazzin, Tamm41, Tapbpl, Tas1r1, Tbc1d10c, Tbc1d24, Tbc1d31, Tbc1d5, Tbc1d8, Tbcel, Tbck, Tbx21, Tbx3, Tcaf2, Tcaim, Tcea3, Tcf7l1, Tcn2, Tdh, Tead2, Tecr, Tecrl2, Tef, Tent4a, Tert, Tex2, Tex264, Tf, Tfdp2, Tfr2, Tgfbi, Tgm2, Thbs2, Thnsl2, Tifab, Timeless (PMID 31150632)
- Timm44, Tk1, Tlcd1, Tle2, Tle5, Tln2, Tlr3, Tm2d2, Tm4sf4, Tm7sf2, Tm7sf3, Tmc3, Tmco1, Slc9d1, Tmco4, Tmed4, Tmem106a, Tmem106c, Tmem123, Tmem126b, Tmem131l, Tmem132e, Tmem135, Tmem140, Tmem143, Tmem14c, Tmem150b, Tmem160, Tmem164, Tmem176a, Tmem176b, Tmem184a, Tmem19, Tmem203, Tmem218, Tmem219, Tmem223, Tmem231, Tmem242, Tmem243, Tmem256, Tmem260, Tmem267, Tmem268, Tmem51, Tmem53, Tmem63a, Tmem63b, Tmem64, Tmem86b, Tmem9, Tmlhe, Tmprss6, Tmt1b, Tmtc4, Tnfaip8l2, Tnfrsf25, Tnfrsf9, Tnfsf10, Tnrc18, Tob1, Top2a, Topbp1, Tox, Tp53i13, Tp53i3, Tp53inp2, Tpcn1, Tpgs2, Tpi1, Tpi1l2, Tpmt, Tpp1, Tppp, Tpst1, Tpx2, Traf5, Trap1, Trappc1, Trappc6a, Trarg1, Trhde, Trim14, Trim21, Trim24, Trim30d, Trim34, Trim5, Trim8, Trpm2, Trpm6, Trpm7, Tsc22d1, Tshz1, Tspan12, Tspan15, Tspan33, Tspan6, Tspan7, Tst, Tstd3, Tsx, Ttc36, Ttc38, Ttc39c, Ttll1, Ttll9, Ttyh2, Ttyh3, Tut4, Txndc15, Txndc16, Txnrd2, Txnrd3, Tyk2, Tyw1, Uap1l1, Uba7, Ubd, Ube2c, Ube2l6, Ugt1a4-ps, Ugt1a5, Ugt2a3, Ugt2b1, Ugt2b34, UGT2B17, Ugt2b34l1, Ugt2b35, Ugt2b37, Ulk1, Ulk2, Unc119, Unc13a, Unc13d, Unc5a, Unc5cl, Unc5d, Unc93b1, Ung, Uox, Upp2, Uqcrh, Urad, Urah, Uroc1, Urod, Uros, Usp2, Usp40 (PMID 31150632)
- Usp49, Usp8, Slc22a28, Vamp5, Vamp8, Vav2, Vav3, Vdr, Veph1, Vill, Vkorc1, Vps13b, Vps13c, Vps41, Vtn, Vwa5a, Vwa8, Vwce, Washc2c, Washc3, Wbp1, Wbp1l, Wdr6, Wdtc1, Wrn, Wwox, Xaf1, Xkr8, Xkr9, Xpa, Xpc, Xpnpep2, Xrcc1, Xrcc6, Xylb, Xylt2, Yipf1, Zan, Zap70, Zbtb12, Zbtb26, Zbtb38, Zbtb5, Zbtb8os, Zc4h2, Zcchc24, Zdhhc15, Zdhhc4, Zer1, Zfp169, Zfp213, Zfp266, Zfp366, Zfp395, Zfp467, Zfp516, Zfp541, Zfp683, Zfp69, Zfp763, Zfp874b, Zfyve21, Zfyve26, Zhx3, Zkscan4, Zmat1, Zmiz1, Zmym3, Znf750, Znfx1, Znrf2, Zscan2, Zyg11b (PMID 31150632)
- Accs, Acyp1, Adamtsl5, Ahi1, Arl16, Arpp19, Atp5f1e, Atp5mf, Bcl2l11, Bola2, Borcs8, Btbd19, C11h3orf70, C12h12orf76, C1h11orf42, Cacfd1, Camk2n1, Camk2n2, Cbx1, Cdc42ep5, Cebpzos, Cenpv, Chchd1, Churc1, Coa5, Coprs, Cops9, Coro7, Cox17, Cox5b, Cox7c, Cox8a, Cplane2, Crem, Crip1, Crls1, Crtap, Cstf3, Defa7, Dhrs13, Dph3, Dpm3, Dusp23, Ebna1bp2, Eif3k, Eif5a2, Eipr1, Elob, Eloc, Elovl7, Emc6, Ergic2, Exosc1, Fam168b, Fam177a1, Abitram, Fam72a, Fau, Fgf5, Fkbp1b, Fxyd3, Gatc, Glipr2, Gmfg, Gng12, Gng2, Gng8, Gpr137b, Hacd1, Haus2, Hcfc1r1, Hdgf, Hectd3, Hist1h2af, Hmga1, Hmgb3, Hoxb6, Hoxc6, Hoxd8, Hps1, Hrct1, Hspb2, Htra3, Hypk, Immp1l, Inafm1, Ing1, Inip, Kat6b, Kcne2, Kctd2, Klf13, Klf7, Klf8, Klhdc4, Kmt2e, Kras, Las1l, Lenep, Lgals1, Lif, Lin52, Lsm2, Lsm7, Lurap1l, Ly6cl1, Lyrm4, Mcfd2, Med11, Med18, Med21, Med31, Med8, Micos10, Mis12, Mk1, Mkx, Mmgt1, Mnd1, Mrpl33, Mrps10, Mrps28, Mrps33, Msantd1, Msmp, Msrb3, Mt1a, Mt2, Mt3, Mtcp1, Mxra7, Mycbp, Mzt1, Nat8f4, Natd1, Ndrg3, Ndufa1, Ndufa5, Ndufa7, Ndufb2, Nek7, Nipal3, Nkain1, Np4, Npm3, Nt5c, Nupr1, Nupr2, Ormdl1, Ormdl3 (PMID 33387578)
- Pacrgl, Paip2b, Pam16, Pdf, Pfdn4, Pfdn6, Pigp, Pin4, Plac9, Plscr1, Plscr2, Pmaip1, Pmepa1, Pmf1, Polr1d, Polr2h, Polr2i, Polr2k, Pomp, Ppdpf, Ppfia1, Ppih, Ppp1r2, Prcd, Prorsd1, Ptges3l, Rab12, Rab39a, Rad52, Rap2b, Rbis, Rbm4, Rbpms, Rex2l3, Rgs7bp, Rhob, Rmi2, Rnf122, Rnf24, Rp9, Rpl22, Rpl23, Rpl27, Rpl34, Rpl35a, Rpl36al1, Rpl36al-ps2, Rpl39, Rpl41, Rplp1, Rplp2, Rpp14, Rps17, Rps19bp1, Rps24, Rps25, Rps27, Rps27l, Rps29, S100a1, S100a13, S100a11, S100a4, S100a6, S100a8, Sap18-ps1, Sap30l, Sdhaf3, Sdhaf4, Sec61g, Setl2, Sf3b6, Sft2d2, Smdt1, Smg6, Smim11, Smim12, Snrpd3, Snrpe, Snrpg, Snu13, Spa17, Spc24, Spink4, Ssbp1, Ssna1, Styx, Sulf1, Sumo2, Syce1l, Syce2, Sys1, Tceal5, Tcf23, Tcf7l2, Thoc7, Timm8b, Tmem151a, Tmem167b, Tmem216, Tmem258b, Tmem35b, Tmsb15b2, Tnfaip8l1, Tomm40l, Tomm6, Tomm7, Tsfm, Tstd1, Tulp3, Txn1, Ube2d1, Ube2j1, Ubl5, Ubtd2, Uqcr11, Uqcrq, Vbp1, Vcf2, Vmac, Vti1a, Wfdc13, Wfdc18, Ykt6, Ypel1, Chchd2l2, Zfp524, Zfp7, Zfp780b-ps1, ZNF442, Znf740, Znhit1 (PMID 33387578)
- A2ml1, Acadsb, Acnat2, Acot5, Adam11, Add2, Adh1c, Adh5, Alas2, Alox15, Aox3, Atp8a1, Atxn1l, Bcl7a, Ca1, Ca3, Ces1c, Ces1e, Ces1f, Chmp4c, Clstn3, Cntnap2, Cpne4, Cyp2j3, Dhrs7l1, Eci3, Eef2k, Etv3, Flacc1, Foxa1, Gask1a, Gstm7, Hadha, HBA1, Hba-a1, Hba-a2, Hbb-b1, Hspa1a, Ifnar2, Inmt, Irgm2, Kng2, Lrig3, Lrtm2, Meox2, Mme, Mup4, Mup4l1, Mup5, Naprt, Nat8, Nkx1-2, Nrep, Obp3, Omd, Pc, Pla2g4c, Plg, Ptgis, Rab40b, Rdh7, Resp18, Rgsl2h, Rps19-ps18, Rsrp1, Samd11, Scyl3, Serinc5, Slc13a3, Slc13a4, Slc1a2, Slc25a30, Slc8b1, Sorl1, Spta1, Stac3, Stmn3, Sult1c2, Sult1c2a, Sult1c3, Syne2, Sytl2, Ush2a, Usp38, Zfp37, Zfp939, Zmiz2 (PMID 30723492)
- Ak2, Aldh2, Apoa4, Apoc1, Apoc3, Atp5if1, Bgn, Ca3, Ccl5, Cdc5l, Comt, Coq8a, Cyp2c23, Dhcr24, Dlx5, Dpp3, Faah, Fasn, Fnbp4, Fosl1, Gmpr, Gpat4, Gprc5b, Gstm2, Gtf3c1, Gyg1, Hmox1, Hsd3b1, Igfals, Il17re, Insig1, Lgals3bp, Lgr4, Mmp2, Msmo1, Mt1a, Mylk2, Myo1e, Ndufv1, Nqo1, Pdgfra, Phb2, Plagl1, Plpp3, Prkaa2, Pros1, Rab14, Radil, Rcc2, Sdc2, Sdc3, Serp1, Serpine1, Slc2a8, Stat3, Txn2, Vegfa, Zmym4 (PMID 16239168)
- Afm, Apoa5, Bbox1, Cdh17, Clk1, Cmbl, Mug6, Creb3l3, Depdc7, Eif4h, Etnk2, Fam3a, Gulo, Hfe, Inhbc, Kctd6, Ldlrad4, Mphosph8, Ndufb6, Nfia, Nherf4, Nr1h3, Pex16, Pigu, Ppm1b, Proc, Prss53, Rbbp9, Rcan1, Scrn1, Sec16b, Sema4g, Serpina11, Slc22a7, Slc25a16, Slc25a47, Slc27a5, Slc43a3, Snx24, Spp2, Taok3, Tm6sf2, Tsc22d3, Ube2g1, Usp47, Zbtb39, Zbtb7b, Zfp111, Zfp523 (PMID 30690589)
- Aldh1a1, Alox5ap, Anxa3, Apob, Asic2, Bad, Bdkrb1, Cacng2, Dbi, Edn2, Ednrb, Efna1, Fgf10, Fgfr3, Fgfr4, Gabrb1, Gstt2, Gtf2f2, Htr3a, Htr5a, Kcnj1, Kcnj12, Kcnq3, Mapt, Mlycd, Ncor1, Nr1h4, P2rx6, Ppp3r1, Prkcz, Ptger1, Scnn1g, Slc12a2, Slc14a2, Slc25a11, Slc26a1, Slc2a3, Slc32a1, Slc9a1, Tgfbr3, Tpm3, Vdac2, Vipr1, Zmat3 (PMID 16644059)
- Abcb11, Acadm, Acly, Acsl1, Aldh3a2, Cat, Ceacam1, Cyb5r3, Cyp2d3, Fabp1, Fads1, Fmo1, Gck, Gjb1, Gpx1, Gstm3, Hibadh, Lipc, Maob, Mug1, Otc, Pklr, Pygl, Slco1b2, Spin2b, Thrsp, Ttr, Txnrd1 (PMID 17522070)
- Mir10a, Mir1247, Mir125a, Mir127, Mir133a1, Mir133b, Mir136, Mir141, Mir148a, Mir149, Mir204, Mir205, Mir30c1, Mir30c2, Mir328, Mir351, Mir351-2, Mir3577, Mir423, Mir434, Mir434-2, Mir484, Mir540, Mir6328, Mir676, Mirlet7b, Mirlet7d (PMID 27397436)
- Bcl2l1, Ccr1, Crispld2, Ddah1, Ggt1, Grk5, Hk3, Il1r2, Il1rap, Ltb4r, Nos2, Socs3, Tgm1 (PMID 19784758)
- Acacb, Acox2, Ccnd1, CYP3A4, Cyp7a1, Elovl6, Gsta2, Lss, Pcna, Slc2a5 (PMID 19224547)
- Aqp4, Aqp5, Asic3, Gfra2, Igf1r, Mras, Ngfr, Psen2, Slc12a1, Slc12a3 (PMID 17805973)
- Cyp2b2, Decr2, Dpys, Ech1, Gnmt, Hal, Mbl1, Sult1b1, Ttpa, Upb1 (PMID 18346771)
- Abcc8, Gast, Nox4, Scd, Slco1a4, SULT1C1, Thra, Tshr (PMID 15976192)
- Aqp1, Chrm2, Cltb, Dio2, Met, Trhr (PMID 12832660)
- Cyp2b1, Cyp4a1, Nr1i3, Ugt2b15, UGT2B6 (PMID 32380060)
- Abca1, Pon1, Pon3, Ppard (PMID 25478064)
- Cyp1a2, Cyp2c11, Cyp2e1, Cyp3a2 (PMID 14706259)
- Il10, Mmp12, Mmp9, Sdc4 (PMID 17056239)
- Mir153, Mir215, Mir410, Mir449c (PMID 22363424)
- Myc, Nfe2l2, Scd, Srebf1 (PMID 17202758)
- Cdkn1a, Tgfb1, Tp53 (PMID 17256749)
- Fos, Hgf, Tgfa (PMID 17468546)
- Gclc, Sod1 (PMID 24293383)
- Krt19, Prox1 (PMID 16770575)
- Acvr2a (PMID 12706302)
- Alb (PMID 17158861)
- Bambi (PMID 23146752)
- Bcl2 (PMID 26062544)
- Cav2 (PMID 22112502)
- Cyp3a23-3a1 (PMID 15120965)
- Ephx1 (PMID 21994235)
- H19 (PMID 27350269)
- Mir200a (PMID 30254303)
- Mmp13 (PMID 11903743)
- Pah (PMID 16178884)
- Pparg (PMID 12055599)
- Pten (PMID 22841775)
- Smad7 (PMID 24211420)
- Spp1 (PMID 23558518)

The compound results in increased expression of mRNA:
- A2m, Aatf, Abca5, Abce1, Abcf1, Abhd17b, Abi1, Acap2, Ace, Ackr3, Acot2, Acta1, Actb-ps2, Actg1, Actl6a, Actr5, Adam11, Adamts4, Adamtsl2, Adat3, Adm2, Adora2b, Adpgk, Adprm, Adprs, Adrm1, Adsl, Aen, Afg2a, Agfg1-ps1, Ago2, Agps, Agtpbp1, Ahcyl2, Ahsa1, Aimp1, Aimp2, Ak6, Akap17a, Akap8, Akirin2, Aknad1, Akr1c3, Akr7a3, Aktip, Alg12, Alkbh1, Alkbh8, Aloxe3, Alyref, Ampd2, Ampd3, Anapc16, Ankrd13b, Ankrd66, Anks6, Anxa2, Anxa2-ps1, Anxa5, Anxa7, App, Appl1, Appl2, Arap2, Arf2, Arf4, Arf6, Arfgap1, Arfgap3, Arfip1, Arfrp1, Arglu1, Arhgap42, Arid5a, Arl10, Arl4a, Arl8a, Armc6, Armcx3, Arv1, Asap2, Ascc2, Asns, Asnsd1, Atad3a, Atf2, Atf4, Atf6, Atg101, Atg16l2, Atic, Atp10a, Atp2a1, Atp2a2, Atp5if1, Azin2, B3galnt1, B3gnt2, Bach1, Bag2, Bag3, Basp1, Bbof1, Bcl10, Bend7, Bicc1, Bin1, Blcap, Blmh, Bloc1s2, Bloc1s4, Blzf1, Bmal1, Bmp2k, Bmp8a, Bmp8b, Bnip3, Bod1, Bola2, Bop1, Borcs6, Brd2, Bri3bp, Brix1, Bspry, Btaf1, Btbd10, Btc, Btg1, Btg3, Btnl4, Bysl, Bzw1, Bzw2, C12h12orf76, Hdip1, C1h11orf24, C5h1orf122, C7h19orf25, Prmt2ip, Ca8, Cab39, Cacna1c, Cacna2d2, Cacna2d4, Camsap1, Capn2, Ca2, Carns1, Cars1 (PMID 31150632)
- Casc3, Casp12, Casp4, Casz1, Cbll1, Ccdc112, Vma22, Ccdc120, Ccdc134, Ccdc174, Ccdc86, Ccdc9b, Ccl21, Ccl3, Ccl7, Ccm2, Ccn3, Ccnk, Ccnt1, Ccp110, Cct2, Cct3, Cct5, Cct6a, Cct6a-ps1, Cct6a-ps7, Cct7, Cct7-ps1, Cct8, Cd2ap, Cd300ld, Cd44, Cdc25a, Cdc34, Cdc37l1, Cdc42ep1, Cdca4, Cdh17, Cdk12, Cdk8, Cdkn1a, Cdkn2b, Cdr2, Cds1, Cdv3, Cdyl, Ceacam18, Cebpd, Cebpz, Cenpn, Cep43, Cep76, Cflar, Cgref1, Ch25h, Chchd4, Chchd6, Chd1, Cherp, Chi3l1, Chmp1b, Chordc1, Chpf, Chpf2, Chrdl1, Cimap2, Cinp, Cipc, Ckap4, Ckm, Cks1b, Cks2, Clasp1, Clba1, Clcf1, Cldn23, Cldnd1, Clint1, Clip1, Clock, Cltb, Cmtr2, Cnot11, Cog3, Commd6, Copa, Coq10b, Cpeb1, Cpsf6, Cracdl, Creb3, Creb5, Creld2, Crtc1, Crtc3, Cry1, Crybg3, Csf3r, Csmd1, Csnk1e, Csnk1g1, Csnk1g3, Cstf2, Ctnnal1, Ctps1, Cttn, Ctu2, Cxcl2, Cyb561, Cycs, Cygb, Cyp2a2, Cyp2c11, Cyp2c13, Cyp3a2, Cyp3a71-ps, Cyp3a73, Cyth2, Dact2, Dapk1, Dcaf10, Dcaf12, Dcbld2, Dcun1d3, Dcun1d5, Ddit4l, Ddr1, Ddx1, Ddx10, Ddx18, Ddx20, Ddx21, Ddx24, Ddx27, Ddx31, Ddx39a, Ddx3y, Ddx42, Ddx49, Ddx50, Ddx56, Dennd2c, Derl3, Dgkh, Dhx33, Utp25, Dimt1, Dio2, Dio3, Dis3 (PMID 31150632)
- Dkc1, Dmbt1, Dmtf1, Dnaaf5, Dnajb11, Dnajb4, Dnajb9, Dnajc2, Dnajc21, Dnajc25, Dnajc3, Dnlz, Doc2a, Dohh, Dok7, Dph1, Dph3, Dsc2, Duox2, Dus4l, Dusp10, Dusp16, Dusp4, Dusp8, Dynll1, Dynlt1, E2f4, E2f5, Eaf1, Ebna1bp2, Ece2, Ecpas, Edc4, Edem3, Eef1e1, Eef2kmt, Efl1, Efr3b, Egln3, Ehd4, Eid3, Eif1a, Eif1ad, Eif2b1, Eif2b3, Eif2s1, Eif2s2, Eif2s3y, Eif3a, Eif3b, Eif3c, Eif3d, Eif3g, Eif3j, Eif3m, Eif4a1, Eif4e, Eif4ebp1, Eif5, Eif5b, Eif5-ps1, Eif5-ps6, Eif6, Eif6-ps1, Eipr1, Elavl1, Elf4, Elfn1, Emc6, Emp1, Enc1, Enoph1, Entpd5, Entpd7, Entr1, Eogt, Epb41, Epcam, Epn2, Erc2, Ercc1, Ercc8, Erh, Ern1, Esco1, Esyt1, Ets2, Eva1c, Exosc1, Exosc6, F2rl1, Fam110c, Siral2, Fam133b, Fam133bl1, Fam135a, Timcc, Fam184a, Fam222a, Sack1g, Sack1h, Fam98a, Fancc, Fbl, Fblim1, Fbln1, Fbxl12, Fbxo30, Fbxo32, Fchsd1, Fem1c, Fen1, Fgf21, Fgf23, Fhdc1, Fhip1b, Fhl3, Ficd, Fip1l1, Fjx1, Fkbp5, Flnc, Fmo2, Fndc3b, Fnta, Fosl1, Fosl2, Foxj3, Foxp4, Foxq1, Frmd6, Frmpd1, Fsd1l, Ftsj3, Fubp1, Fut1, C1h19orf48, Fzd3, Fzd6, G6pd, Gab2, Gar1, Garem1, Gars1, Gart, Gas5, Gclc, Gcnt3, Gdap2, Gemin5 (PMID 31150632)
- Gfod2, Gfpt1, Gfpt2, Gfra1, Gga3, Ggct, Gimd1, Gmeb1, Gmppb, Gmps, Gna13, Gnai1, Gnat2, Gnl2, Gnl3, Golga3, Golga3-ps1, Golga7, Golt1b, Gorab, Gpat3, Gpatch4, Gpn2, Gpr108, Gpr39, Gpr84, Gprc5a, Gpsm1, Gpx2, Grb10, Grhl1, Grwd1, Gse1, Gss, Gstcd, Gstm1, Gstm6, Gtf2f2, Gtf2h1, Gtf2ird1, Gtpbp2, Gtpbp4, Gtpbp4-ps3, H3f3b, Hars1, Hars2, Haus8, Hbegf, Hcar2, Hccs, Hdac4, Hdgfl3, Heatr1, Hectd2, Herpud1, Hgh1, Hgs, Hinfp, Hip1r, Hira, Hmga1, Hnrnpa1, Hnrnpab, Hnrnpd, Hnrnpdl, Hnrnph1, Hook3, Hrk, Hsc70-ps1, Hsc70-ps2, Hsd11b1, HSD3B, Hsd3b5, Hsf1, Hsf4, Hsp90aa1, Hsp90ab1-ps21, Hsp90b1, Hspa13, Hspa1b, Hspa1l, Hspa4, Hspa5, Hspa8, Hspa8-ps17, Hspa9, Hspb1, Hspb8, Hspbap1, Hspd1-ps19, Hspd1-ps8, Hsph1, Htatip2, Hyou1, Iars1, Ifnlr1, Ift57, Il17rb, Il18rap, Il1r2, Il1rl1, Il7, Ildr2, Impact, Impdh1, Ing3, Inhbb, Ints12, Ints2, Ipcef1, Ipo4, Ippk, Irak3, Ireb2, Isg20l2, Itfg2, Itga2, Itga6, Itpkc, Itprid2, Itpripl2, Jag2, Jmjd6, Jmjd7, Josd2, Jpt2, Kansl2, Katnal2, Kbtbd8, Kcmf1, Kcnc3, Kctd14, Kctd15, Kctd20, Kdm1a, Kdm5d, Kiaa1549, Kif5b, Klf11, Klf5, Klf5-ps1, Klhdc4, Klrg2, Kmt5a, Knop1, Kpna1, Kras, Krr1, Krt19, Krt7 (PMID 31150632)
- Kti12, Lama5, Lamb3, Lamc2, Larp4, Larp4-ps1, Lars1, Limch1, Limd1, Lin37, Litaf, Lmbr1, Lmna, Lmx1b, Lnpk, Lonrf1, Lonrf3, Lrp12, Lrp8, Lrrc10b, Lrrc41, Lrrc47, Lrrc59, Lrrc8e, Lrrfip1, Lrrfip2, Lrtm2, Lsg1, Lsm11, Ltv1, Lyar, Lyrm1, Lysmd2, Lysmd3, Maff, Magoh, Mak16, Manba, Manf, Map1b, Map1s, Map2k1, Map3k2, Map3k6, Map4k4, Map6, Map7, Map9, Mapk8, Mapre1, Marchf3, Marchf7, Mars1, Marveld3, Mast2, Mat2al1, Mb, Mbd1, Mboat1, Mcm7, Mcmbp, Mcoln2, Mdfic, Mdm2, Mdn1, Meaf6, Med15, Med19, Med7, Metap2-ps1, Mettl1, Mettl13, Mettl16, Mettl22, Mettl2a, Mettl3, Mex3c, Mfge8, Slc75a1, Micall1, Mid2, Mief2, Mier2, Mindy4, Mis12, Mitf, Mmgt2, Mmp10, Mmp24, Mmp8, Mob4, Mocs3, Morc3, Morf4l2, Mphosph10, Mphosph6, Mrm1, Mrm3, Mrpl47, Mrps10, Mrps18b, Mrps2, Mrto4, Msantd3, Msc, Mst1r, Mthfd1l, Mthfd2, Mthfd2l, Mthfr, Mtpap, Mup4, Mup4l1, Mup5, Mvb12b, Mybbp1a, Mybl1, Mybpc1, Myh1, Myh2, Myh4, Myh7, Myh9, Myl12a, Myl11, Myo10, Myrip, Mzt1, N4bp1, Naa15, Naa16, Naa20, Naa25, Naa40, Naa50, Naf1, Nap1l1, Nars1, Nasp, Ncbp1, Ncdn, Nck2, Nucleolin, Ncl-ps1, Ndrg1, Ndufaf4, Neb, Nedd4l, Nek6, Rmp64 (PMID 31150632)
- Neurl3, Nfkb2, Nfkbia, Nfxl1, Ngdn, Nhsl3, Niban1, Nif3l1, Nifk, Nip7, Nkain1, Nle1, Nmd3, Nmt2, Nnmt, Noa1, Nob1, Noc2l, Noc3l, Noc4l, Nol10, Nol11, Nol12, Nol6, Nol9, Nolc1, Nop14, Nop16, Nop2, Nop2-ps4, Nop56, Nop9, Nopchap1, Nox4, Nploc4, Npm3, Nptx2, Nr2c2ap, Nrap, Nrf1, Nrg1, Nrip3, Nrxn1, Nsd2, Nsfl1c, Nsun2, Nsun5, Nt5c3b, Nt5dc3, Ntmt1, Nudcd1, Nudt9, Nufip1, Nup153, Nup205, Nup43, Nup54, Nup58, Nup93, Nvl, Obp3, Ogfrl1, Olr1, Osbpl10, Oser1, Osm, Otud1, Otud4, Otud6b, P4ha2, Pa2g4, Pabpc4, Pabpc4-ps1, Padi4, Pafah1b2, Pak1, Pak1ip1, Palm2akap2, Palm, Parp16, Parp6, Paxbp1, Pcbp3, Pcgf5, Pcgf6, Pcmt1, Pdcd11, Pdcd2, Pdcd6, Pde12, Pde4b, Pdgfa, Pdlim1, Pdlim7, Pdp1, Pdrg1, Peak1, Pelo, Pelp1, Pes1, Pex11a, Pfdn4, Pgam5, Pggt1b, Pgs1, Phlda3, Phldb3, Phlpp2, Piezo1, Piga, Pinx1, Pir, Pisd, Pknox1, Pla2g4b, Plaa, Plaat5, Plaur, Plek2, Plekha1, Plekhm2, Plet1, Plin2, Plk2, Plk3, Plod2, Plpp2, Plpp5, Plscr1, Pmepa1, Pmm1, Pno1, Pogk, Polr1a, Polr1b, Rpa2, Polr1c, Polr1e, Polr1f, Polr1g, Polr1h, Polr3a, Polr3d, Polr3e, Polr3f, Polr3g, Pop7, Potef-ps1, Ppan, Ppard, Pparg (PMID 31150632)
- Ppic, Ppidl1, Ppie, Ppil4, Ppl, Ppm1g, Ppp1r13l, Ppp1r14b, Ppp1r14c, Ppp2cb, Pprc1, Prag1, Pramef8, Prcp, Prdm4, Preb, Prelid3b, Prkaa1, Prkab2, Prkar1b, Prkrip1, Prkx, Prmt1, Prmt3, Prmt6, Prnp, Procr, Prpf19, Prpf38a, Prpf39, Prps1, Prrg4, Psat1, Psmc2, Psmc4, Psmd11, Psmd12, Psmd14, Psmd3, Psmd4, Psmd5, Psmd6, Psmd7, Psmd8, Psme3, Psmg2, Pspc1, Psph, Ptges3, Ptpn23, Ptpn4, Ptpru, Ptprz1, Ptrh1, Ptrh2, Pum3, Pum3l1, Pus1, Pus3, Pus7, Pus7l, Pwp1, Pwp2, Qsox2, Qtrt1, Qtrt2, Rab24, Rab5al1, Rab5if, Rab6a, Rad17, Rad18, Rad23b, Rae1, Rai14, Ran, Ranbp1, Rangap1, Rap2b, Rars1, Rasa2, Rasef, Rasl11b, Rasl2-9, Rbbp5, Rbm15b, Rbm17, Rbm19, Rbm28, Rbm3, Rbm34, Rbm7, Rbms1, Rbmx2, Rbpjl2, Rbsn, Rcc2, Rcn1, Rdh13, Reep5, Rel, Relb, Reps1, Rest, Retreg1, RGD1563049, RGD1564480, Rgs1, Rgs2, Rgs5, Rhbdd1, Rhbdf1, Rhbdf2, Rhob, Rhoq, Rif1, Riok1, Riok2, Riok3, Riox1, Rlim, Rnd1, Rnf10, Rnf11, Rnf138, Rnf144a, Rnf217, Rnf4, Rnmt, Rnps1, Rpf1, Rpf2, Rpl10a, Rpl12, Rpl13, Rpl22l1, Rpl3, Rpl37, Rpp38, Rps20, Rps6ka3, Rraga, Rras2, Rrn3, Rrp1, Rrp12, Rrp15, Rrp7a, Rrp8, Rrp9 (PMID 31150632)

Compound: Carbon Tetrachloride (MeSH D002251)
